Enolase (gene ENO, UniProt Q83FF7, HMDBP13152); also called 2-phospho-D-glycerate hydro-lyase, 2-phosphoglycerate dehydratase

Organism: Tropheryma whipplei str. Twist
EC: 4.2.1.11
Specific function: Catalyzes the reversible conversion of 2-phosphoglycerate into phosphoenolpyruvate. It is essential for the degradation of carbohydrates via glycolysis.
Domains: Enolase_C (PF00113), Enolase_N (PF03952)

Pathways
Biosynthesis of amino acids (map01230); Biosynthesis of secondary metabolites (map01110); Carbon metabolism (map01200); glycolysis; Glycolysis / Gluconeogenesis (map00010); Methane metabolism (map00680); Microbial metabolism in diverse environments (map01120); RNA degradation (map03018)

Gene Ontology
Biological process: glycolysis
Cellular component: phosphopyruvate hydratase complex; extracellular region; cell surface
Molecular function: phosphopyruvate hydratase activity; magnesium ion binding

References
PMID 12902375